Possible Homo sapiens genes, matched automatically to the figure's text: TNF, TLR1, TLR2, TLR3, TLR4, TLR5, TLR6, TLR7, TLR8, TLR9, TLR10, IL1B, PSMA1, PSMA2, PSMA3, PSMA4, PSMA5, PSMA6, PSMA7, PSMA8, PSMB1, PSMB10, PSMB2, PSMB3, PSMB4, PSMB5, PSMB6, PSMB7, PSMB8, PSMB9, PSMC1, PSMC2, PSMC3, PSMC4, PSMC5, PSMC6, PSMD1, PSMD10, PSMD11, PSMD12, PSMD13, PSMD14, PSMD2, PSMD3, PSMD4, PSMD5, PSMD6, PSMD7, PSMD8, PSMD9, PSME1, PSME2, PSME3, PSMF1, SEM1, USP5, NFKB1, RELA, RELB, REL, NFKB2, GABPA, NFE2L2, IL6, CXCL8

Caption: The lack of functional CFTR on the cell surface dysregulates pro-inflammatory signaling via innate immune response (TNFa-IL1b-TLR) pathways resulting in NFκB mediated hyper-inflammation, and the chronic CF lung disease. Therapeutic strategies that can control the chronic inflammatory pathophysiology of CF lung disease by not only restoring the chloride efflux function but also regulating the NFkB mediated chronic inflammatory signaling hold the promise as a potential cure of CF.
Paper: Protein Processing and Inflammatory Signaling in Cystic Fibrosis: Challenges and Therapeutic Strategies. C.N. Belcher, et al. Curr Mol Med. ;10(1):82-94. PMC3114428, F1
Pathway figure: Protein Processing and Inflammatory Signaling in Cystic Fibrosis: Challenges and Therapeutic Strategies
